MNXR120910: 3-vinylbacteriochlorophyllide d 3(1)-hydratase

Reaction: (31R)-8-ethyl-12-methylbacteriochlorophyllide d = 8-ethyl-12-methyl-3-vinylbacteriochlorophyllide d + H2O
Mass and charge balanced.
Compounds:
- (31R)-8-ethyl-12-methylbacteriochlorophyllide d (MNXM163623; metacycM:CPD-18849), C33H32MgN4O4, charge -2, SMILES CCC1=C(C)C2=CC3=C([C@@H](C)O)C(C)=C4C=C5[C@@H](C)[C@H](CCC(=O)[O-])C6=N5~[Mg]5(N43)N3C(=CC1=N2~5)C(C)=C1C(=O)[CH-]C6=C13
- 8-ethyl-12-methyl-3-vinylbacteriochlorophyllide d (MNXM726002; metacycM:CPD-18841), C33H30MgN4O3, charge -2, SMILES C=CC1=C2C=C3C(C)=C(CC)C4=N3~[Mg]35N2C(=C1C)C=C1[C@@H](C)[C@H](CCC(=O)[O-])C(=N1~3)C1=C2C(=C(C)C(=C4)N25)C(=O)[CH-]1
- H2O (WATER; mnx:WATER), H2O, charge 0, SMILES [H]O[H]
EC numbers: 4.2.1.169 (3-vinylbacteriochlorophyllide d 3(1)-hydratase)

The same reaction in each source database:
- MetaCyc RXN-17436: (31R)-8-ethyl-12-methylbacteriochlorophyllide d <= 8-ethyl-12-methyl-3-vinylbacteriochlorophyllide d + H2O
